NELFE (Homo sapiens): relations recorded in PhosphoSitePlus

NELFE has its phosphorylation controlled by AURKB [PMID 18212344, 18220336, 18669648, 19276368, 19351860, 19651622 and 18 more]; MAPKAPK2 [PMID 15302935, 16964243, 18187866, 18212344, 18452278, 18491316 and 57 more].